Ingenuity pathway analysis (IPA) of Interferon Signaling Pathway of genes differentially expressed in the bronchial epithelial cells exposed to Alternaria alternata spores
Analysis of global gene expression changes in human bronchial epithelial cells exposed to spores of the allergenic fungus, Alternaria alternata. M. C. Babiceanu, et al. Front Microbiol. 2013;4:196. PMC3715730, F3

Ingenuity pathway analysis (IPA) of Interferon Signaling Pathway of genes differentially expressed in the bronchial epithelial cells exposed to Alternaria alternata spores. Genes that are significantly up-regulated are shown in red. The intensity of red corresponds to an increase in fold change levels of spore treated cells compared to control. Genes in white did not exhibit significant changes in expression at 24 h post inoculation with Alternaria. The network was generated with IPA (Ingenuity Pathways System).

Possible Homo sapiens genes, matched automatically to the figure's text: IFNG, AK2, STAT1, STAT2, PIAS1, IRF9, IRF1, IFIT1
